MNXR131605: reaction in the MetaNetX namespace

Reaction: CMP + Unknown = CMP-N-acetyl-beta-neuraminate + NeuAc-alpha2->8NeuAc-alpha2->3Gal-beta1->4Glc-beta-FCHASE
Not balanced or not checked.
EC numbers: 2.4.99.8 (Transferred entry: 2.4.3.8)

The same reaction in each source database:
- SABIO-RK 12928: CMP-N-acetylneuraminate + NeuAc-alpha2->8NeuAc-alpha2->3Gal-beta1->4Glc-beta-FCHASE = Unknown + CMP
